Caption: Visualization of the consensus GO terms for defining the cancer hallmark ‘Activating Invasion and Metastasis’. Nodes colored in red were selected by 3 schemes and nodes coloured in yellow represent GO terms selected by 4 methods
Paper: Establishing a consensus for the hallmarks of cancer based on gene ontology and pathway annotations. Yi Chen, et al. BMC Bioinformatics. 2021;22:178. PMC8025515, F7
Pathway figure: Visualization of the consensus GO terms for defining the cancer hallmark ‘Activating Invasion and Metastasis’
